yxeF to yxeH operon
Bacillus subtilis 168, SubtiWiki

Genes in order:
1. yxeF (BSU_39570): unknown
2. yxeG (BSU_39560): unknown
3. yxeH (BSU_39550): sugar phosphatase
